Dinitrochlorobenzene
Macaca fascicularis, Comparative Toxicogenomics Database, MeSH D004137

Interactions in context:
- GSTA1 protein affects the metabolism of Dinitrochlorobenzene (PMID 12388831)
- GSTM2 protein affects the metabolism of Dinitrochlorobenzene (PMID 10869451)
